toluene degradation to 2-hydroxypentadienoate I (via o-cresol)

Source: MetaCyc pathway diagram

Identifier: TOLUENE-DEG-2-OH-PWY

Processes:
1. H+ + NADH + O2 + toluene => 2-methylphenol + NAD+ + H2O
   catalysed by: toluene 2-monooxygenase (toluene ortho-monooxygenase TomA5 subunit, toluene ortho-monooxygenase hydroxylase TomA3 subunit, toluene ortho-monooxygenase TomA2 subunit, toluene ortho-monooxygenase hydroxylase TomA1 subunit, toluene ortho-monooxygenase hydroxylase TomA4 subunit)
2. NADH + 2-methylphenol + H+ + O2 => 3-methylcatechol + H2O + NAD+
   catalysed by: toluene 2-monooxygenase (toluene ortho-monooxygenase TomA5 subunit, toluene ortho-monooxygenase hydroxylase TomA3 subunit, toluene ortho-monooxygenase TomA2 subunit, toluene ortho-monooxygenase hydroxylase TomA1 subunit, toluene ortho-monooxygenase hydroxylase TomA4 subunit)
3. 3-methylcatechol + O2 => H+ + (2Z,4E)-2-hydroxy-5-methyl-6-oxohexa-2,4-dienoate
   catalysed by: TbuE; TomB; TodE; 3-methylcatechol 2,3-dioxygenase
4. H2O + (2Z,4E)-2-hydroxy-5-methyl-6-oxohexa-2,4-dienoate => H+ + (2Z)-2-hydroxypenta-2,4-dienoate + acetate
   catalysed by: 2-hydroxy-6-oxohepta-2,4-dienoate hydrolase; TodF; 2-hydroxymuconate semialdehyde hydrolase
